S-(PGA1)-glutathione (Homo sapiens): relations recorded in Recon X
The pairs below are inferred automatically from reactions and complexes. Any citations are for those, not for the pair itself.

S-(PGA1)-glutathione is produced from glutathionate(1-) [PMID 9755286]; prostaglandin A1(1-) [PMID 9755286].
S-(PGA1)-glutathione is used to produce glutathionate(1-) [PMID 9755286]; prostaglandin A1(1-) [PMID 9755286].